Text mining of the figure suggests these Homo sapiens genes: H1-0, H1-1, H1-2, H1-3, H1-4, H1-5, H1-6, H1-7, H1-8, H1-10, H2AB1, H2AJ, H2AZ2, H2AX, MACROH2A1, MACROH2A2, H2AZ1, H2AC1, H2AC6, H2AC7, H2AC12, H2AC14, H2AC21, H2AC20, H2AC25, H2BC1, H2BC3, H2BC5, H2BC9, H2BC11, H2BC12, H2BC13, H2BC14, H2BC15, H2BC17, H2BC18, H2BC19P, H2BC20P, H2BC21, H2BC26, H2BC12L, H2BW2, H2BW1, H3-4, H3-5, H4C7, BDNF, CASP1, CASP2, CASP4, CASP5, CASP6, CASP8, CASP9, CASP10, CASP12, CASP14, CASP3, CASP7, MTOR, PIK3CA, PIK3CB, PIK3CD, PIK3CG, PIK3R3, PIK3R4, PIK3R5, PIK3R6, PIK3R1, PIK3R2, AKT1, AKT2, AKT3

Caption: Ethanol-induced apoptotic pathways leading to neuronal death. Ethanol triggers epigenetic modifications, caspase activation, and mitochondrial dysfunction, while suppressing the PI3K/Akt/mTOR survival pathway and BDNF signaling. These converging mechanisms promote neuronal death. Figure created by the authors using Adobe Illustrator (version 27.5)
Paper: Neurotoxicity of Chronic Alcohol Exposure: Mechanistic Insights, Cellular Disruption, and Emerging Therapeutic Strategies. Philip Gołaszewski, et al. Int J Mol Sci. 2026 Jan;27(1). PMC12786252, F4
Pathway figure: Ethanol-induced apoptotic pathways leading to neuronal death
